RPS6KB2: pathway-derived functional interactions
Reactome functional interaction network. Organism: Homo sapiens.

- RPS6KB2 is acted on by [catalysis] AKT1.